Paclitaxel
organism not stated, Comparative Toxicogenomics Database, MeSH D017239

Paclitaxel results in increased activity of protein:
- CASP9 (PMID 14726646)

Interactions in context:
- ABCB1 results in decreased susceptibility to Paclitaxel (PMID 10430060)
- Paclitaxel promotes the reaction [ABCB1 protein results in increased hydrolysis of Adenosine Triphosphate] (PMID 32212926)
- Vanadates inhibits the reaction [Paclitaxel promotes the reaction [ABCB1 protein results in increased hydrolysis of Adenosine Triphosphate]] (PMID 32212926)
- BCL2L1 protein inhibits the reaction [Paclitaxel results in increased expression of BAX protein] (PMID 10516758)
- BCL2 protein inhibits the reaction [Paclitaxel results in increased activity of CASP9 protein] (PMID 14726646)
- BCL2L1 protein inhibits the reaction [Paclitaxel results in increased activity of and results in increased cleavage of CASP3 protein] (PMID 10516758)
- BCL2L1 protein inhibits the reaction [Paclitaxel results in increased expression of FASLG protein] (PMID 11716366)
- BCL2L1 protein inhibits the reaction [Paclitaxel results in increased secretion of CYCS protein] (PMID 10516758)
- BCL2L1 protein results in decreased susceptibility to Paclitaxel (PMID 10516758)
- bryostatin 1 inhibits the reaction [BCL2L1 protein inhibits the reaction [Paclitaxel results in increased activity of and results in increased cleavage of CASP3 protein]] (PMID 10516758)
- Paclitaxel promotes the reaction [BID protein results in increased secretion of CYCS protein] (PMID 12126962)
- CYP2C8 protein results in increased hydrolysis of Paclitaxel (PMID 25160618)
- ERBB2 protein results in decreased susceptibility to Paclitaxel (PMID 16580691)
- IL10 protein inhibits the reaction [Paclitaxel results in increased expression of IL1B mRNA] (PMID 17174526)
- IL10 protein inhibits the reaction [Paclitaxel results in increased expression of ITGAM mRNA] (PMID 17174526)
- IL10 protein inhibits the reaction [Paclitaxel results in increased expression of TNF mRNA] (PMID 17174526)
- IL10 protein results in decreased susceptibility to Paclitaxel (PMID 17174526)
- IL1RN protein results in decreased susceptibility to Paclitaxel (PMID 17174526)
- [[GR 159897 binds to and results in decreased activity of TACR2 protein] co-treated with [Amino Acids, Peptides, and Proteins binds to and results in decreased activity of TACR1 protein]] results in decreased susceptibility to Paclitaxel (PMID 21233199)
- Paclitaxel binds to and affects the activity of TLR4 protein (PMID 16373689)

Effects on cell and tissue processes:
- Paclitaxel results in increased apoptotic DNA fragmentation, in Larynx, Cell Line, Tumor (PMID 8917408)
- BCL2L1 protein inhibits the reaction [Paclitaxel results in increased apoptotic process], in Jurkat Cells (PMID 11716366, 17652622)
- BCL2L1 protein inhibits the reaction [Paclitaxel results in increased apoptotic process], in Breast, Cell Line, Tumor (PMID 11716366)
- BCL2 protein inhibits the reaction [Paclitaxel results in increased apoptotic process] (PMID 14726646)
- BCL2 protein inhibits the reaction [Paclitaxel results in increased apoptotic process], in Jurkat Cells (PMID 17652622)
- FASLG protein affects the reaction [BCL2L1 protein inhibits the reaction [Paclitaxel results in increased apoptotic process]], in Jurkat Cells (PMID 11716366)
- FAS protein affects the reaction [Paclitaxel results in increased apoptotic process], in Jurkat Cells (PMID 11716366)
- [Gemcitabine co-treated with Paclitaxel] results in increased apoptotic process, in Plasma Cells, Tumor Cells, Cultured (PMID 16969509)
- Paclitaxel results in increased apoptotic process (PMID 10861441, 12440809, 14726646)
- Paclitaxel results in increased apoptotic process, in Larynx, Cell Line, Tumor (PMID 8917408)
- Paclitaxel results in decreased cell cycle (PMID 10861441, 12897130, 14726646)
- Paclitaxel results in decreased cell cycle, in Larynx, Cell Line, Tumor (PMID 8917408)
- TP53 affects the reaction [Paclitaxel results in increased cell death], in Urinary Bladder, Cell Line, Tumor (PMID 11458051)
- Paclitaxel affects microtubule cytoskeleton organization (PMID 22044164)
- BCL2 protein inhibits the reaction [Paclitaxel affects regulation of mitochondrial membrane potential] (PMID 14726646)
- Paclitaxel affects regulation of mitochondrial membrane potential (PMID 14726646)
- Paclitaxel affects regulation of mitotic spindle checkpoint (PMID 18328521)
- Paclitaxel results in increased tubulin complex assembly (PMID 25316768, 27378817)
